PDIA5
Organism: Homo sapiens
Identifier: Q14554
Protein name: Protein disulfide-isomerase A5

Regulation collected from pathway and interaction resources:
MYC (Myc proto-oncogene protein) activates PDIA5 [SPIKE; PMID 17093053]
Binding partners, no direction known: UBQLN4 [HPRD, SPIKE; PMID 16713569]

Intercellular roles and location: intracellular